Reaction: CO2 + 24:0-18:2-PE = H(+) + 24:0-18:2-PS
Mass and charge balanced.

The same reaction in each source database:
- ModelSEED: H+ + 1-24:0-2-18:2-phosphatidylserine = CO2 + 1-24:0-2-18:2-phosphatidylethanolamine

Names: phosphatidylserine decarboxylase; PHOSPHASERDECARB-RXN.c.metaexp.CPD-8392_CPD-8409; PS decarboxylase; phosphatidyl-L-serine carboxy-lyase; phosphatidyl-L-serine carboxy-lyase (phosphatidylethanolamine-forming); PHOSPHASERDECARB-RXN.m.metaexp.CPD-8392_CPD-8409
EC numbers: 4.1.1.65 (phosphatidylserine decarboxylase)
Source identifiers: ModelSEED rxn36977, ModelSEED rxn37000
MetaNetX MNXR182111
